# cell surface peptidase
Organism: Homo sapiens
Source: HGNC, functional category of intercellular communication

Members (7):
- ECE1, ECE2, ECEL1, KEL, MME, MMEL1, PHEX